EC 1.1.5.2: quinoprotein glucose dehydrogenase (PQQ, quinone)

Reaction catalysed:
- a ubiquinone + D-glucose = D-glucono-1,5-lactone + a ubiquinol
Other names: D-glucose:(pyrroloquinoline-quinone) 1-oxidoreductase; glucose dehydrogenase (PQQ-dependent); glucose dehydrogenase (pyrroloquinoline-quinone); quinoprotein D-glucose dehydrogenase
Comments:
- Integral membrane protein containing PQQ as cofactor.
- It also contains bound ubiquinone and Mg(2+) or Ca(2+).
- Electron acceptor is membrane ubiquinone but usually assayed with phenazine methosulfate.
- Like in all other quinoprotein alcohol dehydrogenases the catalytic domain has an 8-bladed 'propeller' structure.
- It occurs in a wide range of bacteria.
- Catalyzes a direct oxidation of the pyranose form of D-glucose to the lactone and thence to D-gluconate in the periplasm.
- Oxidizes other monosaccharides including the pyranose forms of pentoses.
- Formerly EC 1.1.99.17.
Class: Oxidoreductases (EC 1.-.-.-) > Acting on the CH-OH group of donors (EC 1.1.-.-) > With a quinone or similar compound as acceptor (EC 1.1.5.-)
Rhea reactions: a ubiquinone + D-glucose = D-glucono-1,5-lactone + a ubiquinol (RHEA:22152)
Cofactors recorded on its proteins: pyrroloquinoline quinone (3), Ca(2+) (1)

Swiss-Prot proteins (3 in 3 organisms):
- Acinetobacter calcoaceticus: gdhB (P13650)
- Escherichia coli (strain K12): gcd (P15877)
- Gluconobacter oxydans (strain 621H) (Gluconobacter suboxydans): gdh (P27175)
